Regulon: HrcA regulon
Species: Nitrosospira multiformis ATCC 25196
Database: RegPrecise 3
Biological process: Heat shock response
Effector: Heat shock
Regulator family: HrcA
Regulator locus tag: Nmul_A2423
Regulog: HrcA - Various betaproteobacteria
Regulator type: Transcription factor
Regulation mode: repressor
Size: 2 genes in 1 operons
Method: comparative genomics reconstruction; positions are relative to the first gene's start codon

Regulated operons:
- groS-groL. Site: TTAGCACTCATTGGCATTGAGTGCTAA at -120 (score 7.3). Genes: groS (Nmul_A2345): Heat shock protein 60 family co-chaperone GroES; groL (Nmul_A2344): Heat shock protein 60 family chaperone GroEL.
